Organism: Homo sapiens
Source: HPA subcellular, main location

Members (81):
- AAAS, ABHD18, ADPRH, AMPD3, ANXA5, ARL6IP6, BTNL9, C22orf31, C5orf22, C6orf141, CACNA1D, CASC3, CCDC71, CCDC77, CERS5, CYP2B6, DHX37, DNAJB2, DUSP2, EMD, ENDOD1, FA2H, FAM120C, FAM135B, FUT11, GLE1, GPR37, HABP4, HRCT1, KCNJ13, KIAA1549, KPNB1, KRTAP25-1, LBR, LEMD2, LEMD3, LMNB1, LMNB2, METRN, MFSD10, NAV3, NDC1, NHSL1, NKX2-6, NRM, NUP133, NUP153, NUP155, NUP42, NUP62
- PROCA1, RANBP2, RBMX2, REXO5, RNF6, SEC11A, SEC11C, SLC2A13, SMPD4, SSPN, SUN1, SUN2, SYNE3, TBC1D19, TMEM154, TMEM201, TMEM221, TMEM47, TMPO, TMX4, TNFSF15, TOR1AIP1, TPR, UPK3A, ZCCHC14, ZNF20, ZNF224, ZNF442, ZNF474, ZNF487, ZNF665

Category: Nuclear membrane